Pathway: 1-deoxy-D-xylulose 5-phosphate biosynthesis
Organism: Acaryochloris marina (strain MBIC 11017)

Class: Metabolic intermediate biosynthesis

Sub-pathway: 1-deoxy-D-xylulose 5-phosphate from D-glyceraldehyde 3-phosphate and pyruvate
Step 1 of 1: 1-deoxy-D-xylulose-5-phosphate synthase, gene dxs (AM1_5186), UniProt B0C8J3, EC 2.2.1.7
  D-glyceraldehyde 3-phosphate + pyruvate + H(+) = 1-deoxy-D-xylulose 5-phosphate + CO2 [RHEA:12605]
  Cofactors: Mg(2+), thiamine diphosphate
  Evidence for the pathway: by sequence model
